# GABRA4 (gamma-aminobutyric acid type A receptor subunit alpha4)

Organism: Homo sapiens
Source: PhosphoSitePlus regulatory sites

Modified sites with a known effect (1):
- S474 phosphorylation: KASVGSAsTRHVFGS | domain Neur_chan_memb | function: protein stabilization; intracellular localization | process: endocytosis, induced | note: membrane insertion of receptor complex; increases receptor cell surface expression | PMID 20940303; 24778259

Protein type: Channel, chloride; Channel, ligand-gated; Membrane protein, integral; Membrane protein, multi-pass; Transporter; Transporter, ion channel
UniProt: P48169
